A model for the Cr(VI)-induced ethylene biosynthesis and signaling
A model for the ethylene-mediated auxin distribution under Cr(VI) stress in Arabidopsis thaliana. Abdul Wakeel, et al. Plant Signal Behav. 2018;13(8):e1473685. PMC6149494, F1

A model for the Cr(VI)-induced ethylene biosynthesis and signaling. Model shows that Cr(VI) induces ethylene biosynthesis by enhancing the expression level of ACS and ACO encoding genes. Induced ethylene biosynthesis mediates induced ethylene perception that mediates the CTR1 modulated EIN2 phosphorylation. The phosphorylated EIN2 stabilizes EIN3 and regulates EIN3/EIL dependent transcription. Finally, the ethylene pathway activates the auxin polar transporter AUX1 mediated induced auxin accumulation. It inhibits the cell cycle. Taken together, the model shows that the pathway ends with the primary root growth inhibition.

Candidate Homo sapiens genes, from OCR of the figure and alias matching: SLC31A1, ACACA, ACACB, KLK15
